Curated chemical-gene interactions, Comparative Toxicogenomics Database
Organism: Oryctolagus cuniculus

Effects on cell and tissue processes:
- the compound results in decreased respiratory electron transport chain, in Kidney Tubules, Proximal, Cells, Cultured, Mitochondria (PMID 25926417)

Compound: carbosulfan (MeSH C035038)
